salsolinol
Homo sapiens, Comparative Toxicogenomics Database, MeSH C036617

Salsolinol results in increased activity of protein:
- CASP3 (PMID 17996985)
- ESR1 (PMID 24020587)

Salsolinol results in decreased activity of protein:
- MAOA (PMID 2296014)

Interactions in context:
- Memantine inhibits the reaction [salsolinol results in increased activity of CASP3 protein] (PMID 17996985)
